MNXR190292: Nicotine:(acceptor) 6-oxidoreductase (hydroxylating)

Reaction: AH2 (MNXM1102421) + (S)-6-hydroxynicotine (MNXM1791) = A (MNXM35) + (S)-nicotine (MNXM727560) + H2O (WATER)
Not balanced or not checked.
Compounds:
- AH2 (MNXM1102421; seedM:cpd11610)
- (S)-6-hydroxynicotine (MNXM1791; chebi:58182), C10H15N2O, charge 1, SMILES C[NH+]1CCC[C@H]1C1=CN=C(O)C=C1
- A (MNXM35; chebi:13193), H4*, charge 0, SMILES [H][*]([H])([H])[H]
- (S)-nicotine (MNXM727560; chebi:59806), C10H15N2, charge 1, SMILES C[NH+]1CCC[C@H]1C1=CN=CC=C1
- H2O (WATER; mnx:WATER), H2O, charge 0, SMILES [H]O[H]
EC numbers: 1.5.99.4 (nicotine 6-hydroxylase)

The same reaction in each source database:
- ModelSEED rxn15374 (Nicotine:(acceptor) 6-oxidoreductase (hydroxylating); R02860): H2O + Nicotine + A = (S)-6-Hydroxynicotine + AH2
